Organism: Homo sapiens

Steps in order:

(1) Binding of PIK3 regulatory alpha subunit to GRB2:GAB1
The Src homology 2 (SH2) domain of the phosphatidylinositol 3-kinase (PIK3) regulatory subunit (PIK3R1, i.e. PI3Kp85) binds to GAB1 in a phosphorylation-independent manner. GAB1 serves as a docking protein which recruits a number of downstream signalling proteins. PIK3R1 can bind to either GAB1 or phosphorylated GAB1.
Reaction: GRB2:GAB1 + PIK3R1 → GRB2:GAB1:PIK3R1
Compartment: cytosol
Where:
  GRB2:GAB1 = complex of GAB1, GRB2-1
  GRB2:GAB1:PIK3R1 = complex of GRB2:GAB1, PIK3R1
Evidence (PubMed): 11606067
Follows, from another pathway: Binding of GRB2 to GAB1
Followed by: step 5, step 2
Leads on, in another pathway, to: Activated FGFR4:p-FRS2:p-PPTN11 binds GRB2:GAB1:PI3KR1; Activated FGFR4:p-FRS2 binds GRB2:GAB1:PIK3R1; Activated FGFR1:p-FRS2 binds GRB2:GAB1:PIK3R1; Activated FGFR2:p-FRS2 binds GRB2:GAB1:PIK3R1; Activated FGFR2:p-FRS2:p-PPTN11 binds GRB2:GAB1:PI3KR1; Activated FGFR1:p-FRS2:p-PPTN11 binds GRB2:GAB1:PI3KR1

(2) Activated FGFR3:p-FRS2:p-PPTN11 binds GRB2:GAB1:PI3KR1
p-PPTN11 recruits GRB2-GAB1 to the activated receptor.
Reaction: Activated FGFR3:p-FRS2:p-PTPN11 [plasma membrane] + GRB2:GAB1:PIK3R1 [cytosol] → Activated FGFR3:p-FRS2:p-PTPN11:GRB2:GAB1:PIK3R1 [plasma membrane]
Where:
  Activated FGFR3:p-FRS2:p-PTPN11 = complex of Activated FGFR3:p-FRS2, p-Y542,Y580-PTPN11
  Activated FGFR3:p-FRS2 = complex of Activated FGFR3, p-6Y-FRS2(1-508)
  Activated FGFR3 = any of Activated FGFR3b homodimer, Activated FGFR3c homodimer
  Activated FGFR3b homodimer = complex of 2 FGFR3b-binding FGFs, HS, 2 p-6Y-FGFR3b
  FGFR3b-binding FGFs = any of FGF1, FGF8-1, FGF9, FGF17-1, FGF18, FGF20
  HS = heparan sulfate
  p-6Y-FGFR3b: with O4'-phospho-L-tyrosine at 579, O4'-phospho-L-tyrosine at 649, O4'-phospho-L-tyrosine at 650, O4'-phospho-L-tyrosine at 726, O4'-phospho-L-tyrosine at 762, O4'-phospho-L-tyrosine at 772
  Activated FGFR3c homodimer = complex of 2 FGFR3c-binding FGFs, HS, 2 p-6Y-FGFR3c
  FGFR3c-binding FGFs = any of FGF1, FGF2(143-288), FGF4, FGF5-1, FGF8-1, FGF9, FGF16, FGF17-1, FGF18, FGF20, GalNAc-T178-FGF23(25-251)
  GalNAc-T178-FGF23(25-251): with O-(N-acetylamino)galactosyl-L-threonine at 178
  p-6Y-FGFR3c: with O4'-phospho-L-tyrosine at 577, O4'-phospho-L-tyrosine at 647, O4'-phospho-L-tyrosine at 648, O4'-phospho-L-tyrosine at 724, O4'-phospho-L-tyrosine at 760, O4'-phospho-L-tyrosine at 770
  p-6Y-FRS2(1-508): with O4'-phospho-L-tyrosine at 436, O4'-phospho-L-tyrosine at 196, O4'-phospho-L-tyrosine at 306, O4'-phospho-L-tyrosine at 349, O4'-phospho-L-tyrosine at 392, O4'-phospho-L-tyrosine at 471
  p-Y542,Y580-PTPN11: with O4'-phospho-L-tyrosine at 542, O4'-phospho-L-tyrosine at 580
  Activated FGFR3:p-FRS2:p-PTPN11:GRB2:GAB1:PIK3R1 = complex of Activated FGFR3:p-FRS2:p-PTPN11, GRB2:GAB1:PIK3R1
Evidence (PubMed): 11353842, 9299490, 9045692, 9632781
Follows, from another pathway: Activated FGFR3 phosphorylates PPTN11
Followed by: step 3

(3) Activated FGFR3:p-FRS2:p-PPTN11:GRB2:GAB1:PIK3R1 binds PIK3CA
The Src homology 2 (SH2) domain of the phosphatidylinositol 3-kinase (PIK3) regulatory subunit (PIK3R1, i.e. PI3Kp85) binds to GAB1 in a phosphorylation-independent manner. GAB1 serves as a docking protein which recruits a number of downstream signalling proteins. PIK3R1 can bind to either GAB1 or phosphorylated GAB1(Rodrigues et al. 2000, Onishi-Haraikawa et al. 2001). In unstimulated cells, PI3K class IA exists as an inactive heterodimer of a p85 regulatory subunit (encoded by PIK3R1, PIK3R2 or PIK3R3) and a p110 catalytic subunit (encoded by PIK3CA, PIK3CB or PIK3CD). Binding of the iSH2 domain of the p85 regulatory subunit to the ABD and C2 domains of the p110 catalytic subunit both stabilizes p110 and inhibits its catalytic activity. This inhibition is relieved when the SH2 domains of p85 bind phosphorylated tyrosines on activated RTKs or their adaptor proteins. Binding to membrane-associated receptors brings activated PI3K in proximity to its membrane-localized substrate, PIP2 (Mandelker et al. 2009, Burke et al. 2011).
Reaction: PIK3CA [cytosol] + Activated FGFR3:p-FRS2:p-PTPN11:GRB2:GAB1:PIK3R1 [plasma membrane] → Activated FGFR3:p-FRS2:p-PTPN11:GRB2:GAB1:PI3K [plasma membrane]
Where:
  Activated FGFR3:p-FRS2:p-PTPN11:GRB2:GAB1:PI3K = complex of PIK3CA, Activated FGFR3:p-FRS2:p-PTPN11:GRB2:GAB1:PIK3R1
Evidence (PubMed): 11353842, 15863030, 10648629, 19805105, 21827948, 11606067
Followed by: step 4
Leads on, in another pathway, to: PI3K phosphorylates PIP2 to PIP3

(4) FGFR3- and PTPN11-associated PI3K phosphorylates PIP2 to PIP3
Once recruited to the membrane, PI3K catalyzes the phosphorylation of PI(4,5)P2 to PI(3,4,5)P3.
Reaction: PIP2 [plasma membrane] + ATP [cytosol] → PIP3 [plasma membrane] + ADP [cytosol]
Catalyst: Activated FGFR3:p-FRS2:p-PTPN11:GRB2:GAB1:PI3K [plasma membrane], 1-phosphatidylinositol-4,5-bisphosphate 3-kinase activity (EC 2.7.1.153)
Where:
  PIP2 = 1-phosphatidyl-1D-myo-inositol 4,5-bisphosphate(5-)
  PIP3 = 1-phosphatidyl-1D-myo-inositol 3,4,5-trisphosphate(7-)
Evidence (PubMed): 11353842

(5) Activated FGFR3:p-FRS2 binds GRB2:GAB1:PIK3R1
The direct GRB2-binding sites of FRS2 have a major role in activation of the PI3K pathway.
Reaction: Activated FGFR3:p-FRS2 [plasma membrane] + GRB2:GAB1:PIK3R1 [cytosol] → Activated FGFR3:p-FRS2:GRB2:GAB1:PIK3R1 [plasma membrane]
Where:
  Activated FGFR3:p-FRS2:GRB2:GAB1:PIK3R1 = complex of Activated FGFR3:p-FRS2, GRB2:GAB1:PIK3R1
Evidence (PubMed): 11353842, 14534538, 9632781, 9182757
Follows, from another pathway: Activated FGFR3 phosphorylates FRS2
Followed by: step 6

(6) Activated FGFR3:p-FRS2:GRB2:GAB1:PI3KR1 binds PIK3CA
The Src homology 2 (SH2) domain of the phosphatidylinositol 3-kinase (PIK3) regulatory subunit (PIK3R1, i.e. PI3Kp85) binds to GAB1 in a phosphorylation-independent manner. GAB1 serves as a docking protein which recruits a number of downstream signalling proteins. PIK3R1 can bind to either GAB1 or phosphorylated GAB1(Rodrigues et al. 2000, Onishi-Haraikawa et al. 2001). In unstimulated cells, PI3K class IA exists as an inactive heterodimer of a p85 regulatory subunit (encoded by PIK3R1, PIK3R2 or PIK3R3) and a p110 catalytic subunit (encoded by PIK3CA, PIK3CB or PIK3CD). Binding of the iSH2 domain of the p85 regulatory subunit to the ABD and C2 domains of the p110 catalytic subunit both stabilizes p110 and inhibits its catalytic activity. This inhibition is relieved when the SH2 domains of p85 bind phosphorylated tyrosines on activated RTKs or their adaptor proteins. Binding to membrane-associated receptors brings activated PI3K in proximity to its membrane-localized substrate, PIP2 (Mandelker et al. 2009, Burke et al. 2011).
Reaction: Activated FGFR3:p-FRS2:GRB2:GAB1:PIK3R1 [plasma membrane] + PIK3CA [cytosol] → Activated FGFR3:p-FRS2:GRB2:GAB1:PI3K [plasma membrane]
Where:
  Activated FGFR3:p-FRS2:GRB2:GAB1:PI3K = complex of Activated FGFR3:p-FRS2:GRB2:GAB1:PIK3R1, PIK3CA
Evidence (PubMed): 11353842, 15863030, 10648629, 19805105, 21827948, 11606067
Followed by: step 7
Leads on, in another pathway, to: PI3K phosphorylates PIP2 to PIP3

(7) FGFR3-associated PI3K phosphorylates PIP2 to PIP3
Once recruited to the activated receptor, PI3K phosphorylates PIP2 to PIP3, leading to activation of AKT signaling. PI3K signaling has been demonstrated in ZMYM2-, FOP- and BCR-FGFR1 fusions (Chen, 2004; Demiroglu, 2001; Guasch, 2001), as well as downstream of a number of other FGFR mutants (see for instance, Byron, 2008; Kunii, 2008; Agazie, 2003; Takeda, 2007).
Reaction: PIP2 [plasma membrane] + ATP [cytosol] → PIP3 [plasma membrane] + ADP [cytosol]
Catalyst: Activated FGFR3:p-FRS2:GRB2:GAB1:PI3K [plasma membrane], 1-phosphatidylinositol-4,5-bisphosphate 3-kinase activity (EC 2.7.1.153)
Evidence (PubMed): 11353842, 15863030

Genes (18): FGF1, FGF16, FGF17, FGF18, FGF2, FGF20, FGF23, FGF4, FGF5, FGF8, FGF9, FGFR3, FRS2, GAB1, GRB2, PIK3CA, PIK3R1, PTPN11

Pathway: PI-3K cascade:FGFR3
Reactome R-HSA-5654710

Parent pathway: Downstream signaling of activated FGFR3

The ability of growth factors to protect from apoptosis is primarily due to the activation of the AKT survival pathway. P-I-3-kinase dependent activation of PDK leads to the activation of AKT which in turn affects the activity or expression of pro-apoptotic factors, which contribute to protection from apoptosis. AKT activation also blocks the activity of GSK-3b which could lead to additional antiapoptotic signals.
Evidence (PubMed): 15863030, 12089343, 11057895, 10918587, 12558974